Dextran 40 (JP18/USP)
KEGG drug D06539
Also called: LMD (TN)

[Properties]
  Formula: (C12H20O10)n

[Efficacy]
  Blood flow adjuvant, Plasma volume extender

[Classification]
  Anatomical Therapeutic Chemical (ATC) classification > B BLOOD AND BLOOD FORMING ORGANS > B05 BLOOD SUBSTITUTES AND PERFUSION SOLUTIONS > B05A BLOOD AND RELATED PRODUCTS > B05AA Blood substitutes and plasma protein fractions > B05AA05 Dextran
  Drugs listed in the Japanese Pharmacopoeia > Chemicals

[Comment]
  Average molecular weight is in the 35,000 to 40,000 range.
  Same as: C00372
  ATC code: B05AA05
  Chemical structure group: DG00180
  Product (DG00180): D02141<US> D06539<US>
  Product (mixture): D04963<JP>

[Cross-references]
  CAS: 9004-54-0
  PubChem: 47208195
  NIKKAJI: J946F
